Organism: Bacillus subtilis 168
Source: SubtiWiki functional category

Genes and their functions:
- cheV (BSU_14010): control of CheA activity
   product: CheA modulator
   modification: the C-terminal two-component receiver domain is phosphorylated on a Asp residue by cheA [PMID 11553614]
   localization: forms lateral clusters (phosphorylated form), but in the presence of high asparagine concentration (non-phosphorylated form) there is a reversible re-localization to the poles of the cell [PMID 21098025]
- cheW (BSU_16440): control of cheA activity
   product: CheA modulator
   localization: cytoplasm (according to UniProt); predominantly present at the cell poles [PMID 21098025]

This is the category Coupling proteins

Parent categories: Lifestyles > Exponential and early post-exponential lifestyles > Motility and chemotaxis > Signal transduction in motility and chemotaxis
